SynGO synapse annotation of GeneID_100533221
Organism: Aplysia californica
Type: Gene Ontology causal activity model
Rationale: CPEB, and specifically synaptic CPEB, is needed for long-term facilitation (LTF) in Aplysia, as evidenced by inhibition of CPEB expression using an antisense oligo. Note that Aplysia has probably only one CPEB family member, i.e., it is not self-evident that the functional orthologue of ApCPEB (in this instance) is CPEB3 rather than CPEB1 or CPEB4.. Experimental description: Aplysia californica

Annotated activities:
1. activity of GeneID_100533221 [PMID 14697206]
   part of: modulation of chemical synaptic transmission (occurs in serotonergic synapse (part of brain)) [PMID 14697206]

Gene products: GeneID_100533221